RHEA:45848: (3R)-3-hydroxydodecanoyl-CoA + NADP(+) = 3-oxododecanoyl-CoA + NADPH + H(+)

Left side:
- (3R)-3-hydroxydodecanoyl-CoA [(R)-3-hydroxylauroyl-CoA(4−)]: CHEBI:74276; formula C33H54N7O18P3S, charge -4; SMILES CCCCCCCCC[C@@H](O)CC(=O)SCCNC(=O)CCNC(=O)[C@H](O)C(C)(C)COP(=O)([O-])OP(=O)([O-])OC[C@H]1O[C@@H](n2cnc3c(N)ncnc32)[C@H](O)[C@@H]1OP(=O)([O-])[O-]
- NADP(+) [NADP(3−)]: CHEBI:58349; formula C21H25N7O17P3, charge -3; SMILES NC(=O)c1ccc[n+]([C@@H]2O[C@H](COP(=O)([O-])OP(=O)([O-])OC[C@H]3O[C@@H](n4cnc5c(N)ncnc54)[C@H](OP(=O)([O-])[O-])[C@@H]3O)[C@@H](O)[C@H]2O)c1
Right side:
- 3-oxododecanoyl-CoA [3-oxolauroyl-CoA(4−)]: CHEBI:62615; formula C33H52N7O18P3S, charge -4; SMILES CCCCCCCCCC(=O)CC(=O)SCCNC(=O)CCNC(=O)[C@H](O)C(C)(C)COP(=O)([O-])OP(=O)([O-])OC[C@H]1O[C@@H](n2cnc3c(N)ncnc32)[C@H](O)[C@@H]1OP(=O)([O-])[O-]
- NADPH [NADPH(4−)]: CHEBI:57783; formula C21H26N7O17P3, charge -4; SMILES NC(=O)C1=CN([C@@H]2O[C@H](COP(=O)([O-])OP(=O)([O-])OC[C@H]3O[C@@H](n4cnc5c(N)ncnc54)[C@H](OP(=O)([O-])[O-])[C@@H]3O)[C@@H](O)[C@H]2O)C=CC1
- H(+) [hydron]: CHEBI:15378; formula H, charge 1; SMILES [H+]
Reaction SMILES (left to right): CCCCCCCCC[C@@H](O)CC(=O)SCCNC(=O)CCNC(=O)[C@H](O)C(C)(C)COP(=O)([O-])OP(=O)([O-])OC[C@H]1O[C@@H](N2C=NC3=C2N=CN=C3N)[C@H](O)[C@@H]1OP(=O)([O-])[O-].NC(=O)C1=CC=C[N+]([C@@H]2O[C@H](COP(=O)([O-])OP(=O)([O-])OC[C@H]3O[C@@H](N4C=NC5=C4N=CN=C5N)[C@H](OP(=O)([O-])[O-])[C@@H]3O)[C@@H](O)[C@H]2O)=C1>>CCCCCCCCCC(=O)CC(=O)SCCNC(=O)CCNC(=O)[C@H](O)C(C)(C)COP(=O)([O-])OP(=O)([O-])OC[C@H]1O[C@@H](N2C=NC3=C2N=CN=C3N)[C@H](O)[C@@H]1OP(=O)([O-])[O-].NC(=O)C1=CN([C@@H]2O[C@H](COP(=O)([O-])OP(=O)([O-])OC[C@H]3O[C@@H](N4C=NC5=C4N=CN=C5N)[C@H](OP(=O)([O-])[O-])[C@@H]3O)[C@@H](O)[C@H]2O)C=CC1.[H+]
Status: approved, chemically balanced.
Gene Ontology function: GO:0018454 acetoacetyl-CoA reductase activity
Specific form of: a (3R)-3-hydroxyacyl-CoA + NADP(+) = a 3-oxoacyl-CoA + NADPH + H(+) (RHEA:22256)

Enzymes curated in Swiss-Prot (1 proteins, 1 organisms):
- Mycobacterium tuberculosis (strain ATCC 25618 / H37Rv): mabA, 3-oxoacyl-[acyl-carrier-protein] reductase MabA (P9WGT3; physiological direction right-to-left; experimental; PMID:11932442)

Literature: PMID:11932442
